Ligand: ingenol mebutate
Type: natural product, approved drug

Targets:
- protein kinase C alpha [PRKCA] (activator, activation; pKi 9.5; human; PMID 15126366)
- protein kinase C beta [PRKCB] (activator, activation; pKi 10.0; human; PMID 15126366)
- protein kinase C delta [PRKCD] (activator, activation; pKi 9.4; human; PMID 15126366)
- protein kinase C epsilon [PRKCE] (activator, activation; pKi 9.8; human; PMID 15126366)
- protein kinase C gamma [PRKCG] (activator, activation; pKi 9.8; human; PMID 15126366)